NecroX-5
Rattus norvegicus, Comparative Toxicogenomics Database, MeSH C574766

Effects on cell and tissue processes:
- NecroX-5 inhibits the reaction [Cadmium results in increased positive regulation of necrotic cell death], in PC12 Cells (PMID 24824807)
- NecroX-5 inhibits the reaction [Cadmium results in increased positive regulation of neuron death], in PC12 Cells (PMID 24824807)
